CALML6
Organism: Homo sapiens
Identifier: Q8TD86
Protein name: Calmodulin-like protein 6

Regulation collected from pathway and interaction resources:
1. Signalling regulators without a cited paper, each activates CALML6: PLCG1 [KEGG]
2. Signalling regulators without a cited paper, each inhibits CALML6: PPP1CA [KEGG, Wang]; PPP1CB, PPP1CC, PPP1R3A, PPP1R3B, PPP1R3C, PPP1R3D [Wang]
3. ESR2 (Estrogen receptor beta) regulates transcription of CALML6 [PAZAR; PMID 21235772]
4. SMARCA4 (SWI/SNF-related matrix-associated actin-dependent regulator of chromatin subfamily A member 4) regulates transcription of CALML6 [PAZAR; PMID 19505939]
5. STAT6 (Signal transducer and activator of transcription 6) regulates transcription of CALML6 [PAZAR; PMID 21828071]
6. Binding partners, no direction known: ITPR1 [KEGG, Wang]; PHKA1 [KEGG, Wang]; PLCB1 [KEGG, Wang]

Intercellular roles and location: intracellular